Reaction: beta-alanine + H(+) + arginine = beta-alanyl-L-arginine + H2O
Mass and charge balanced.

The same reaction in each source database:
- KEGG: beta-Alanyl-L-arginine + H2O <=> beta-Alanine + Amino acid(Arg-)
- SABIO-RK: H2O + beta-Alanyl-L-arginine = beta-Alanine + Arginine
- ModelSEED: H2O + beta-Alanyl-L-arginine = beta-Alanine + Amino acid(Arg-)

Names: beta-alanyl-L-arginine hydrolase; beta-Alanyl-L-arginine hydrolase; cytosol non-specific dipeptidase; Xaa-Arg dipeptidase
EC numbers: 3.4.13.18 (cytosol non-specific dipeptidase); 3.4.13.4 (Xaa-Arg dipeptidase)
Source identifiers: KEGG R03935, SABIO-RK 3676, ModelSEED rxn39435
MetaNetX MNXR148461
